Purine metabolism (KEGG pathway; reactions matched in BKMS-react) (part 2 of 3)

39. 5'-dGMP + H2O = deoxyguanosine + phosphate
   enzyme: acid phosphatase (EC 3.1.3.2) [Homo sapiens ACP7, ACP5, ACP1, ACP2, ACP3; Mus musculus Acp7, Acp5, Acp1, Acp2, Acp3; Saccharomyces cerevisiae S288C PHO3, PHO5, PHO11, PHO12, DIA3, LTP1; Escherichia coli K-12 aphA; Arabidopsis thaliana PAP10, PAP11, PAP12, PAP13, PAP15, PAP17, PAP18, PAP19, PAP20, PAP21, PAP22, PAP23]; nucleotidase (EC 3.1.3.31); thymidylate 5'-phosphatase (EC 3.1.3.35) [Homo sapiens NT5E; Mus musculus Nt5e]; 5'-nucleotidase (EC 3.1.3.5) [Homo sapiens NT5C1A, NT5C1B, NT5C3A, NT5C3B, NT5C2, NT5E, ACP3; Mus musculus Nt5c1a, Nt5c1b, Nt5c3a, Nt5c3b, Nt5c2, Nt5e, Acp3; Saccharomyces cerevisiae S288C SMN1; Escherichia coli K-12 nagD, surE, ushA, yjjG, yrfG; Bacillus subtilis subsp. subtilis str. 168 yfkN, suhB, yutF]; 3'-nucleotidase (EC 3.1.3.6) [Escherichia coli K-12 cpdB, surE; Bacillus subtilis subsp. subtilis str. 168 yfkN]; 5'-deoxynucleotidase (EC 3.1.3.89) [Homo sapiens NT5C1A, NT5E, HDDC2; Mus musculus Nt5c1a, Nt5e, Hddc2; Saccharomyces cerevisiae S288C YBR242W, YGK1; Escherichia coli K-12 yfbR]; exopolyphosphatase (EC 3.6.1.11) [Saccharomyces cerevisiae S288C PPN1, PPX1; Escherichia coli K-12 ppx, surE]
   note: natural substrates
   ids: KEGG R01968; MetaCyc RXN-14142; SABIO-RK 304; BRENDA BS64635
40. 3'-GMP + H2O = guanosine + phosphate
   enzyme: alkaline phosphatase (EC 3.1.3.1) [Homo sapiens ALPP, ALPI, ALPG, ALPL; Mus musculus Iap, Alpg, Alpl; Saccharomyces cerevisiae S288C PHO8; Escherichia coli K-12 phoA; Bacillus subtilis subsp. subtilis str. 168 phoB, phoA, phoD]; acid phosphatase (EC 3.1.3.2) [Homo sapiens ACP7, ACP5, ACP1, ACP2, ACP3; Mus musculus Acp7, Acp5, Acp1, Acp2, Acp3; Saccharomyces cerevisiae S288C PHO3, PHO5, PHO11, PHO12, DIA3, LTP1; Escherichia coli K-12 aphA; Arabidopsis thaliana PAP10, PAP11, PAP12, PAP13, PAP15, PAP17, PAP18, PAP19, PAP20, PAP21, PAP22, PAP23]; inositol-phosphate phosphatase (EC 3.1.3.25) [Homo sapiens IMPA1, IMPA2; Mus musculus Impa1, Impa2; Saccharomyces cerevisiae S288C INM1, INM2; Escherichia coli K-12 suhB; Arabidopsis thaliana HISN7, IMPL1, VTC4; Bacillus subtilis subsp. subtilis str. 168 suhB]; nucleotidase (EC 3.1.3.31); 3'-nucleotidase (EC 3.1.3.6) [Escherichia coli K-12 cpdB, surE; Bacillus subtilis subsp. subtilis str. 168 yfkN]; Aspergillus nuclease S1 (EC 3.1.30.1) [Arabidopsis thaliana ENDO1, ENDO2, ENDO3, ENDO4, ENDO5]; 2',3'-cyclic-nucleotide 2'-phosphodiesterase (EC 3.1.4.16) [Escherichia coli K-12 cpdB; Bacillus subtilis subsp. subtilis str. 168 yfkN, ymdB]
   note: natural substrates
   ids: KEGG R02148; MetaCyc RXN-14124; SABIO-RK 309; BRENDA BS64647
41. 10-formyltetrahydrofolate + N1-(5-phospho-D-ribosyl)glycinamide = tetrahydrofolate + N2-formyl-N1-(5-phospho-D-ribosyl)glycinamide
   enzyme: phosphoribosylglycinamide formyltransferase 1 (EC 2.1.2.2) [Homo sapiens GART; Mus musculus Gart; Saccharomyces cerevisiae S288C ADE8; Escherichia coli K-12 purN; Arabidopsis thaliana PUR3; Bacillus subtilis subsp. subtilis str. 168 purN]
   note: natural substrates
   ids: KEGG R04325; MetaCyc GART-RXN; BRENDA BR43941
42. 10-formyltetrahydrofolate + 5-amino-1-(5-phospho-D-ribosyl)imidazole-4-carboxamide = tetrahydrofolate + 5-formamido-1-(5-phospho-D-ribosyl)imidazole-4-carboxamide
   enzyme: phosphoribosylaminoimidazolecarboxamide formyltransferase (EC 2.1.2.3) [Homo sapiens ATIC; Mus musculus Atic; Saccharomyces cerevisiae S288C ADE16, ADE17; Escherichia coli K-12 purH; Bacillus subtilis subsp. subtilis str. 168 purH]
   note: natural substrates
   ids: KEGG R04560; MetaCyc AICARTRANSFORM-RXN; SABIO-RK 122; BRENDA BR43942
43. inosine tetraphosphate + H2O = ITP + phosphate
   enzyme: exopolyphosphatase (EC 3.6.1.11) [Saccharomyces cerevisiae S288C PPN1, PPX1; Escherichia coli K-12 ppx, surE]; adenosine-tetraphosphatase (EC 3.6.1.14) [Homo sapiens PRUNE1; Mus musculus Prune1]
   note: natural substrates
   ids: KEGG R00723; BRENDA BS141199
44. P1,P4-bis(5'-xanthosyl) tetraphosphate + H2O = XTP + XMP
   enzyme: bis(5'-nucleosyl)-tetraphosphatase (asymmetrical) (EC 3.6.1.17) [Homo sapiens NUDT2; Mus musculus Nudt2; Arabidopsis thaliana NUDT25; Bacillus subtilis subsp. subtilis str. 168 prpE]
   note: natural substrates
   ids: KEGG R02805; BRENDA BS141230
45. benzoyl adenylate + H2O = benzoic acid + AMP
   enzyme: 5'-acylphosphoadenosine hydrolase (EC 3.6.1.20)
   note: natural substrates
   ids: KEGG R01423; BRENDA BS141264
46. acetyl adenylate + H2O = acetic acid + AMP
   enzyme: 5'-acylphosphoadenosine hydrolase (EC 3.6.1.20)
   note: natural substrates
   ids: KEGG R00322; BRENDA BS141266
47. inosine 5'-phosphobutyrate + H2O = butyric acid + IMP
   enzyme: 5'-acylphosphoadenosine hydrolase (EC 3.6.1.20)
   note: natural substrates
   ids: KEGG R01690; BRENDA BS141268
48. 5-Aminoimidazole + CO2 <=> 5-Amino-4-imidazole carboxylate
   enzyme:  (EC 4.1.1); no enzyme assigned
   note: natural substrates
   ids: KEGG R04732; MetaCyc R62-RXN
49. N-Formiminoglycine <=> Imidazolone + H2O
   enzyme:  (EC 3.5.2)
   note: natural substrates
   ids: KEGG R04026; MetaCyc R63-RXN
50. ATP + dIDP <=> ADP + dITP
   enzyme: nucleoside-diphosphate kinase (EC 2.7.4.6) [Homo sapiens CMPK2, AK1, AK4, AK5, AK7, AK8, AK9, CMPK1, NME6, NME1, NME2, NME3; Mus musculus Cmpk2, Ak1, Ak4, Ak5, Ak7, Ak8, Ak9, Cmpk1, Nme6, Nme1, Nme2, Nme3; Saccharomyces cerevisiae S288C YNK1; Escherichia coli K-12 ndk; Arabidopsis thaliana NDK1, NDPK2, NDPK3, NDK4, At1g17410; Bacillus subtilis subsp. subtilis str. 168 ndk]
   note: natural substrates
   ids: KEGG R03530; MetaCyc RXN-14228
51. (S)-2-[5-amino-1-(5-phospho-D-ribosyl)imidazole-4-carboxamido]succinate = fumarate + 5-amino-1-(5-phospho-D-ribosyl)imidazole-4-carboxamide
   enzyme: adenylosuccinate lyase (EC 4.3.2.2) [Homo sapiens ADSL; Mus musculus Adsl; Saccharomyces cerevisiae S288C ADE13; Escherichia coli K-12 purB; Bacillus subtilis subsp. subtilis str. 168 purB]
   note: natural substrates
   ids: KEGG R04559; MetaCyc AICARSYN-RXN; SABIO-RK 121; BRENDA BR12741
52. ATP + GMP = ADP + GDP
   enzyme: guanylate kinase (EC 2.7.4.8) [Homo sapiens GUK1; Mus musculus Guk1; Saccharomyces cerevisiae S288C GUK1; Escherichia coli K-12 gmk; Arabidopsis thaliana GK-1, GK-2, GK3; Bacillus subtilis subsp. subtilis str. 168 gmk]
   note: natural substrates
   ids: KEGG R00332; MetaCyc GUANYL-KIN-RXN; SABIO-RK 77; BRENDA BR47853
53. ATP + D-ribose 5-phosphate = AMP + 5-phospho-alpha-D-ribose 1-diphosphate
   enzyme: ribose-phosphate diphosphokinase (EC 2.7.6.1) [Homo sapiens PRPS1, PRPS2, PRPS1L1; Mus musculus Prps1, Prps2; Saccharomyces cerevisiae S288C PRS1, PRS2, PRS3, PRS4, PRS5; Escherichia coli K-12 prs; Arabidopsis thaliana PRS1, PRS2, PRS3, PRS4, PRS5; Bacillus subtilis subsp. subtilis str. 168 prs]
   note: natural substrates
   ids: KEGG R01049; MetaCyc PRPPSYN-RXN; BRENDA BR47854
54. guanosine 3',5'-bis(diphosphate) + H2O = GDP + diphosphate
   enzyme: GTP diphosphokinase (EC 2.7.6.5) [Escherichia coli K-12 relA, spoT; Arabidopsis thaliana CRSH, RSH1, RSH2, RSH3; Bacillus subtilis subsp. subtilis str. 168 relA, yjbM, ywaC]; guanosine-3',5'-bis(diphosphate) 3'-diphosphatase (EC 3.1.7.2) [Homo sapiens HDDC3; Mus musculus Hddc3; Escherichia coli K-12 spoT]; bis(5'-nucleosyl)-tetraphosphatase (symmetrical) (EC 3.6.1.41) [Escherichia coli K-12 apaH; Bacillus subtilis subsp. subtilis str. 168 yqeK]
   note: natural substrates
   ids: KEGG R00336; MetaCyc PPGPPSYN-RXN; SABIO-RK 78; BRENDA BR15976,BS165348
55. ATP + XMP + L-glutamine + H2O = AMP + diphosphate + GMP + L-glutamate
   enzyme: GMP synthase (glutamine-hydrolysing) (EC 6.3.5.2) [Homo sapiens GMPS; Mus musculus Gmps; Saccharomyces cerevisiae S288C GUA1; Escherichia coli K-12 guaA; Bacillus subtilis subsp. subtilis str. 168 guaA]
   note: natural substrates
   ids: KEGG R01231; MetaCyc GMP-SYN-GLUT-RXN; SABIO-RK 215; BRENDA BR149
56. ATP + N2-formyl-N1-(5-phospho-D-ribosyl)glycinamide + L-glutamine + H2O = ADP + phosphate + 2-(formamido)-N1-(5-phospho-D-ribosyl)acetamidine + L-glutamate
   enzyme: phosphoribosylformylglycinamidine synthase (EC 6.3.5.3) [Homo sapiens PFAS; Mus musculus Pfas; Saccharomyces cerevisiae S288C ADE6; Escherichia coli K-12 purL; Arabidopsis thaliana At1g74260; Bacillus subtilis subsp. subtilis str. 168 purL, purQ, purS]
   note: natural substrates
   ids: KEGG R04463; MetaCyc FGAMSYN-RXN; BRENDA BR150
57. 5-phospho-alpha-D-ribose 1-diphosphate + guanine = GMP + diphosphate
   enzyme: xanthine phosphoribosyltransferase (EC 2.4.2.22) [Escherichia coli K-12 gpt; Bacillus subtilis subsp. subtilis str. 168 xpt]; hypoxanthine phosphoribosyltransferase (EC 2.4.2.8) [Homo sapiens HPRT1; Mus musculus Hprt1; Saccharomyces cerevisiae S288C HPT1; Escherichia coli K-12 hpt; Bacillus subtilis subsp. subtilis str. 168 hprT]
   note: natural substrates
   ids: KEGG R01229; MetaCyc GUANPRIBOSYLTRAN-RXN; SABIO-RK 195; BRENDA BS354829
58. urate + O2 + H2O = 5-hydroxyisourate + H2O2
   enzyme: factor-independent urate hydroxylase (EC 1.7.3.3) [Mus musculus Uox; Arabidopsis thaliana At2g26230; Bacillus subtilis subsp. subtilis str. 168 pucL]
   note: natural substrates
   ids: KEGG R02106; SABIO-RK 197; BRENDA BR36977
59. alpha-D-ribose 1-phosphate = D-ribose 5-phosphate
   enzyme: phosphoglucomutase (alpha-D-glucose-1,6-bisphosphate-dependent) (EC 5.4.2.2) [Homo sapiens PGM1, PGM2; Mus musculus Pgm1, Pgm2; Saccharomyces cerevisiae S288C PGM1, PGM2; Escherichia coli K-12 pgm; Arabidopsis thaliana At1g23190, At1g70730, PGMP; Bacillus subtilis subsp. subtilis str. 168 pgcA]; phosphopentomutase (EC 5.4.2.7) [Homo sapiens PGM2; Mus musculus Pgm2; Saccharomyces cerevisiae S288C PRM15; Escherichia coli K-12 deoB; Bacillus subtilis subsp. subtilis str. 168 drm]
   note: intermediate (see [CPD:C01151]); natural substrates
   ids: KEGG R01057; MetaCyc PPENTOMUT-RXN; SABIO-RK 13454; BRENDA BR23
60. 5-carboxyamino-1-(5-phospho-D-ribosyl)imidazole = 5-amino-1-(5-phospho-D-ribosyl)imidazole-4-carboxylate
   enzyme: 5-(carboxyamino)imidazole ribonucleotide mutase (EC 5.4.99.18) [Escherichia coli K-12 purE; Bacillus subtilis subsp. subtilis str. 168 purE]
   note: The EC number 5.4.99.18 has been proposed for this reaction, but has not been approved yet.; natural substrates
   ids: KEGG R07405; MetaCyc RXN0-743; SABIO-RK 9083; BRENDA BR48707
61. (S)-ureidoglycolate + NADP+ = oxalureate + NADPH + H+
   enzyme: ureidoglycolate dehydrogenase (EC 1.1.1.154)
   note: NAD+ (see R02935); natural substrates
   ids: KEGG R02936; MetaCyc R165-RXN; BRENDA BR29219
62. (S)-ureidoglycolate + NAD+ = oxalureate + NADH + H+
   enzyme: ureidoglycolate dehydrogenase (EC 1.1.1.154); ureidoglycolate dehydrogenase (NAD+) (EC 1.1.1.350) [Escherichia coli K-12 allD]
   note: NADP+ (see R02936); natural substrates
   ids: KEGG R02935; MetaCyc R165-RXN_WOP,RXN0-7024; BRENDA BR29219_WOP,BS450970
63. (S)-ureidoglycolate + H2O = glyoxylate + 2 NH3 + CO2
   enzyme: ureidoglycolate amidohydrolase (EC 3.5.1.116) [Arabidopsis thaliana UAH]
   note: natural substrates
   ids: KEGG R00469; MetaCyc UREIDOGLYCOLATE-HYDROLASE-RXN; SABIO-RK 230; BRENDA BR29521,BS190021
64. (S)-ureidoglycolate = glyoxylate + urea
   enzyme: ureidoglycolate lyase (EC 4.3.2.3) [Saccharomyces cerevisiae S288C DAL3; Escherichia coli K-12 allA]; methylenediurea deaminase (EC 3.5.3.21); allantoicase (EC 3.5.3.4) [Saccharomyces cerevisiae S288C DAL2]
   note: natural substrates
   ids: KEGG R00776; MetaCyc UREIDOGLYCOLATE-LYASE-RXN; SABIO-RK 12069,286; BRENDA BR3433,BS17938
65. dGTP + H2O = deoxyguanosine + triphosphate
   enzyme: dGTPase (EC 3.1.5.1) [Escherichia coli K-12 dgt]
   note: natural substrates
   ids: KEGG R01856; MetaCyc DGTPTRIPHYDRO-RXN; SABIO-RK 232; BRENDA BR15965
66. dGTP + H2O = dGMP + diphosphate
   enzyme:  (EC 3.6.1); dUTP diphosphatase (EC 3.6.1.23) [Homo sapiens DUT; Mus musculus Dut; Saccharomyces cerevisiae S288C DUT1; Escherichia coli K-12 dut, nudI; Arabidopsis thaliana DUT; Bacillus subtilis subsp. subtilis str. 168 yncF, yosS]; 8-oxo-dGTP diphosphatase (EC 3.6.1.55) [Escherichia coli K-12 mutT; Arabidopsis thaliana NUDT1; Bacillus subtilis subsp. subtilis str. 168 mutT, ytkD]; 2-hydroxy-dATP diphosphatase (EC 3.6.1.56) [Homo sapiens NUDT1; Mus musculus Nudt1; Saccharomyces cerevisiae S288C PCD1]; (d)CTP diphosphatase (EC 3.6.1.65) [Escherichia coli K-12 nudG]; ATP diphosphatase (EC 3.6.1.8) [Escherichia coli K-12 mazG]; nucleotide diphosphatase (EC 3.6.1.9) [Homo sapiens ASMTL, ENPP1, ENPP3, NUDT15; Mus musculus Enpp1, Enpp3, Nudt15; Saccharomyces cerevisiae S288C NPP1, NPP2, YOR111W; Escherichia coli K-12 yhdE, nudI; Bacillus subtilis subsp. subtilis str. 168 maf];  (EC 3.6.1.M7)
   note: natural substrates
   ids: KEGG R01855; MetaCyc RXN0-385; SABIO-RK 302; BRENDA BS141253
67. ATP + dADP = ADP + dATP
   enzyme: nucleoside-diphosphate kinase (EC 2.7.4.6) [Homo sapiens CMPK2, AK1, AK4, AK5, AK7, AK8, AK9, CMPK1, NME6, NME1, NME2, NME3; Mus musculus Cmpk2, Ak1, Ak4, Ak5, Ak7, Ak8, Ak9, Cmpk1, Nme6, Nme1, Nme2, Nme3; Saccharomyces cerevisiae S288C YNK1; Escherichia coli K-12 ndk; Arabidopsis thaliana NDK1, NDPK2, NDPK3, NDK4, At1g17410; Bacillus subtilis subsp. subtilis str. 168 ndk]
   note: natural substrates
   ids: KEGG R01137; MetaCyc DADPKIN-RXN; BRENDA BS358239
68. ATP + dGDP = ADP + dGTP
   enzyme: nucleoside-diphosphate kinase (EC 2.7.4.6) [Homo sapiens CMPK2, AK1, AK4, AK5, AK7, AK8, AK9, CMPK1, NME6, NME1, NME2, NME3; Mus musculus Cmpk2, Ak1, Ak4, Ak5, Ak7, Ak8, Ak9, Cmpk1, Nme6, Nme1, Nme2, Nme3; Saccharomyces cerevisiae S288C YNK1; Escherichia coli K-12 ndk; Arabidopsis thaliana NDK1, NDPK2, NDPK3, NDK4, At1g17410; Bacillus subtilis subsp. subtilis str. 168 ndk]
   note: natural substrates
   ids: KEGG R01857; MetaCyc DGDPKIN-RXN; SABIO-RK 183; BRENDA BS358247
69. adenosine + H2O = D-ribose + adenine
   enzyme: purine nucleosidase (EC 3.2.2.1) [Arabidopsis thaliana NSH3]; methylthioadenosine nucleosidase (EC 3.2.2.16) [Arabidopsis thaliana MTN1]; inosine nucleosidase (EC 3.2.2.2) [Arabidopsis thaliana NSH3, URH1, URH2]; rRNA N-glycosylase (EC 3.2.2.22) [Arabidopsis thaliana PME18]; aminodeoxyfutalosine nucleosidase (EC 3.2.2.30); adenosine nucleosidase (EC 3.2.2.7) [Arabidopsis thaliana NSH3, URH1]; ribosylpyrimidine nucleosidase (EC 3.2.2.8) [Escherichia coli K-12 rihB]; adenosylhomocysteine nucleosidase (EC 3.2.2.9) [Escherichia coli K-12 mtnN; Arabidopsis thaliana MTN2; Bacillus subtilis subsp. subtilis str. 168 mtnN]
   note: natural substrates
   ids: KEGG R01245; MetaCyc ADENOSINE-NUCLEOSIDASE-RXN; BRENDA BR16044
70. adenosine + H2O = inosine + NH3
   enzyme: adenosine deaminase (EC 3.5.4.4) [Homo sapiens ADA2, ADA, LACC1; Mus musculus Ada, Lacc1; Escherichia coli K-12 add, pgeF]
   note: natural substrates
   ids: KEGG R01560; MetaCyc ADENODEAMIN-RXN; SABIO-RK 134; BRENDA BR22741
71. ATP + adenosine = ADP + AMP
   enzyme: 6-phosphofructokinase (EC 2.7.1.11) [Homo sapiens PFKL, PFKM, PFKP; Mus musculus Pfkl, Pfkm, Pfkp; Saccharomyces cerevisiae S288C PFK1, PFK2; Escherichia coli K-12 pfkA, pfkB; Arabidopsis thaliana PFK1, PFK2, PFK3, PFK4, PFK5, PFK6, PFK7; Bacillus subtilis subsp. subtilis str. 168 pfkA]; deoxynucleoside kinase (EC 2.7.1.145); adenosine kinase (EC 2.7.1.20) [Homo sapiens ADK; Mus musculus Adk; Saccharomyces cerevisiae S288C ADO1; Arabidopsis thaliana ADK1, ADK2]; deoxycytidine kinase (EC 2.7.1.74) [Homo sapiens DCK, TK2; Mus musculus Dck, Tk2; Bacillus subtilis subsp. subtilis str. 168 dck]; 2'-deoxyadenosine kinase (EC 2.7.1.76) [Homo sapiens DCK, DGUOK; Mus musculus Dck, Dguok; Bacillus subtilis subsp. subtilis str. 168 dck]; broad specificity nucleoside kinase (EC 2.7.1.B20)
   note: natural substrates
   ids: KEGG R00185; MetaCyc ADENOSINE-KINASE-RXN; SABIO-RK 252; BRENDA BR47760
72. adenosine + phosphate = adenine + alpha-D-ribose 1-phosphate
   enzyme: purine-nucleoside phosphorylase (EC 2.4.2.1) [Homo sapiens LACC1, PNP; Mus musculus Lacc1, Pnp; Saccharomyces cerevisiae S288C PNP1; Escherichia coli K-12 deoD, pgeF, ppnP, xapA; Bacillus subtilis subsp. subtilis str. 168 deoD, pgeF, punA]; S-methyl-5'-thioadenosine phosphorylase (EC 2.4.2.28) [Homo sapiens LACC1, MTAP; Mus musculus Lacc1, Mtap; Saccharomyces cerevisiae S288C MEU1; Escherichia coli K-12 pgeF]; S-methyl-5'-thioinosine phosphorylase (EC 2.4.2.44)
   note: natural substrates
   ids: KEGG R01561; MetaCyc ADENPHOSPHOR-RXN; SABIO-RK 133; BRENDA BS323170
73. guanosine + phosphate = guanine + alpha-D-ribose 1-phosphate
   enzyme: purine-nucleoside phosphorylase (EC 2.4.2.1) [Homo sapiens LACC1, PNP; Mus musculus Lacc1, Pnp; Saccharomyces cerevisiae S288C PNP1; Escherichia coli K-12 deoD, pgeF, ppnP, xapA; Bacillus subtilis subsp. subtilis str. 168 deoD, pgeF, punA]; guanosine phosphorylase (EC 2.4.2.15); S-methyl-5'-thioadenosine phosphorylase (EC 2.4.2.28) [Homo sapiens LACC1, MTAP; Mus musculus Lacc1, Mtap; Saccharomyces cerevisiae S288C MEU1; Escherichia coli K-12 pgeF]
   note: This is a specific case of the non-specific reaction catalyzed by purine-nucleoside phosphorylase |FRAME:PNP-RXN|.  Even though a different EC reaction (EC 2.4.2.15) describes this specific reaction, the E. coli enzyme has been associated with this reaction, since EC 2.4.2.15 was defined for a much more specific rabbit bone marrow enzyme |CITS: [14008731]|.   ; natural substrates
   ids: KEGG R02147; MetaCyc RXN0-5199; SABIO-RK 187; BRENDA BR44271
74. guanosine + H2O = D-ribose + guanine
   enzyme: purine nucleosidase (EC 3.2.2.1) [Arabidopsis thaliana NSH3]; inosine nucleosidase (EC 3.2.2.2) [Arabidopsis thaliana NSH3, URH1, URH2]; adenosine nucleosidase (EC 3.2.2.7) [Arabidopsis thaliana NSH3, URH1]; ribosylpyrimidine nucleosidase (EC 3.2.2.8) [Escherichia coli K-12 rihB]
   note: natural substrates
   ids: KEGG R01677; MetaCyc RXN0-366; SABIO-RK 321; BRENDA BS214500
75. guanosine + ATP = guanosine 5'-phosphate + ADP
   enzyme: deoxyguanosine kinase (EC 2.7.1.113) [Homo sapiens DCK, DGUOK; Mus musculus Dck, Dguok; Bacillus subtilis subsp. subtilis str. 168 dgk]; deoxynucleoside kinase (EC 2.7.1.145); thymidine kinase (EC 2.7.1.21) [Homo sapiens TK1, TK2; Mus musculus Tk1, Tk2; Escherichia coli K-12 tdk; Arabidopsis thaliana TK1A, TK1B; Bacillus subtilis subsp. subtilis str. 168 tdk]; inosine kinase (EC 2.7.1.73) [Escherichia coli K-12 gsk]; 2'-deoxyadenosine kinase (EC 2.7.1.76) [Homo sapiens DCK, DGUOK; Mus musculus Dck, Dguok; Bacillus subtilis subsp. subtilis str. 168 dck]; broad specificity nucleoside kinase (EC 2.7.1.B20)
   note: natural substrates
   ids: KEGG R01228; MetaCyc GUANOSINEKIN-RXN; BRENDA BS353783
76. ATP + deoxyguanosine = ADP + dGMP
   enzyme: deoxyguanosine kinase (EC 2.7.1.113) [Homo sapiens DCK, DGUOK; Mus musculus Dck, Dguok; Bacillus subtilis subsp. subtilis str. 168 dgk]; deoxynucleoside kinase (EC 2.7.1.145); adenosine kinase (EC 2.7.1.20) [Homo sapiens ADK; Mus musculus Adk; Saccharomyces cerevisiae S288C ADO1; Arabidopsis thaliana ADK1, ADK2]; deoxycytidine kinase (EC 2.7.1.74) [Homo sapiens DCK, TK2; Mus musculus Dck, Tk2; Bacillus subtilis subsp. subtilis str. 168 dck]; 2'-deoxyadenosine kinase (EC 2.7.1.76) [Homo sapiens DCK, DGUOK; Mus musculus Dck, Dguok; Bacillus subtilis subsp. subtilis str. 168 dck]
   note: natural substrates
   ids: KEGG R01967; MetaCyc DEOXYGUANOSINE-KINASE-RXN; SABIO-RK 324; BRENDA BR47726
77. deoxyguanosine + phosphate = guanine + alpha-D-deoxyribose 1-phosphate
   enzyme: purine-nucleoside phosphorylase (EC 2.4.2.1) [Homo sapiens LACC1, PNP; Mus musculus Lacc1, Pnp; Saccharomyces cerevisiae S288C PNP1; Escherichia coli K-12 deoD, pgeF, ppnP, xapA; Bacillus subtilis subsp. subtilis str. 168 deoD, pgeF, punA]; guanosine phosphorylase (EC 2.4.2.15); thymidine phosphorylase (EC 2.4.2.4) [Homo sapiens TYMP; Mus musculus Tymp; Escherichia coli K-12 deoA]
   note: natural substrates
   ids: KEGG R01969; MetaCyc DEOXYGUANPHOSPHOR-RXN; SABIO-RK 360; BRENDA BS323156,BS323208
78. ITP + H2O = IMP + diphosphate
   enzyme: XTP/dITP diphosphatase (EC 3.6.1.66) [Homo sapiens ITPA; Mus musculus Itpa; Saccharomyces cerevisiae S288C HAM1; Escherichia coli K-12 rdgB; Arabidopsis thaliana At4g13720; Bacillus subtilis subsp. subtilis str. 168 ysnA]; ATP diphosphatase (EC 3.6.1.8) [Escherichia coli K-12 mazG]; nucleotide diphosphatase (EC 3.6.1.9) [Homo sapiens ASMTL, ENPP1, ENPP3, NUDT15; Mus musculus Enpp1, Enpp3, Nudt15; Saccharomyces cerevisiae S288C NPP1, NPP2, YOR111W; Escherichia coli K-12 yhdE, nudI; Bacillus subtilis subsp. subtilis str. 168 maf]
   note: natural substrates
   ids: KEGG R00720; MetaCyc RXN0-6382; SABIO-RK 297; BRENDA BS141249
79. ITP + ADP = IDP + ATP
   enzyme: nucleoside-diphosphate kinase (EC 2.7.4.6) [Homo sapiens CMPK2, AK1, AK4, AK5, AK7, AK8, AK9, CMPK1, NME6, NME1, NME2, NME3; Mus musculus Cmpk2, Ak1, Ak4, Ak5, Ak7, Ak8, Ak9, Cmpk1, Nme6, Nme1, Nme2, Nme3; Saccharomyces cerevisiae S288C YNK1; Escherichia coli K-12 ndk; Arabidopsis thaliana NDK1, NDPK2, NDPK3, NDK4, At1g17410; Bacillus subtilis subsp. subtilis str. 168 ndk]
   note: natural substrates
   ids: KEGG R00722; MetaCyc RXN-14120; BRENDA BS358256
80. XTP + H2O = XMP + diphosphate
   enzyme: XTP/dITP diphosphatase (EC 3.6.1.66) [Homo sapiens ITPA; Mus musculus Itpa; Saccharomyces cerevisiae S288C HAM1; Escherichia coli K-12 rdgB; Arabidopsis thaliana At4g13720; Bacillus subtilis subsp. subtilis str. 168 ysnA]; nucleotide diphosphatase (EC 3.6.1.9) [Homo sapiens ASMTL, ENPP1, ENPP3, NUDT15; Mus musculus Enpp1, Enpp3, Nudt15; Saccharomyces cerevisiae S288C NPP1, NPP2, YOR111W; Escherichia coli K-12 yhdE, nudI; Bacillus subtilis subsp. subtilis str. 168 maf]
   note: natural substrates
   ids: KEGG R02720; MetaCyc RXN0-1603; SABIO-RK 357; BRENDA BR50710
81. ATP + XMP + NH3 = AMP + diphosphate + GMP
   enzyme: GMP synthase (glutamine-hydrolysing) (EC 6.3.5.2) [Homo sapiens GMPS; Mus musculus Gmps; Saccharomyces cerevisiae S288C GUA1; Escherichia coli K-12 guaA; Bacillus subtilis subsp. subtilis str. 168 guaA]; no enzyme assigned
   note: natural substrates
   ids: KEGG R01230; MetaCyc GMP-SYN-NH3-RXN; SABIO-RK 191; BRENDA BR129
82. XMP + diphosphate = 5-phospho-alpha-D-ribose 1-diphosphate + xanthine
   enzyme: xanthine phosphoribosyltransferase (EC 2.4.2.22) [Escherichia coli K-12 gpt; Bacillus subtilis subsp. subtilis str. 168 xpt]; adenine phosphoribosyltransferase (EC 2.4.2.7) [Homo sapiens APRT; Mus musculus Aprt; Saccharomyces cerevisiae S288C APT1, APT2; Escherichia coli K-12 apt; Arabidopsis thaliana APT1, APT2, APT3, APT4, APT5; Bacillus subtilis subsp. subtilis str. 168 apt]; hypoxanthine phosphoribosyltransferase (EC 2.4.2.8) [Homo sapiens HPRT1; Mus musculus Hprt1; Saccharomyces cerevisiae S288C HPT1; Escherichia coli K-12 hpt; Bacillus subtilis subsp. subtilis str. 168 hprT]
   note: natural substrates
   ids: KEGG R02142; MetaCyc XANPRIBOSYLTRAN-RXN; SABIO-RK 194; BRENDA BR47505
83. XMP + H2O = xanthosine + phosphate
   enzyme: 5'-nucleotidase (EC 3.1.3.5) [Homo sapiens NT5C1A, NT5C1B, NT5C3A, NT5C3B, NT5C2, NT5E, ACP3; Mus musculus Nt5c1a, Nt5c1b, Nt5c3a, Nt5c3b, Nt5c2, Nt5e, Acp3; Saccharomyces cerevisiae S288C SMN1; Escherichia coli K-12 nagD, surE, ushA, yjjG, yrfG; Bacillus subtilis subsp. subtilis str. 168 yfkN, suhB, yutF]
   note: natural substrates
   ids: KEGG R02719; MetaCyc XMPXAN-RXN; SABIO-RK 129; BRENDA BS383410
84. IMP + H2O = 5-formamido-1-(5-phospho-D-ribosyl)imidazole-4-carboxamide
   enzyme: IMP cyclohydrolase (EC 3.5.4.10) [Homo sapiens ATIC; Mus musculus Atic; Saccharomyces cerevisiae S288C ADE16, ADE17; Escherichia coli K-12 purH; Bacillus subtilis subsp. subtilis str. 168 purH]
   note: natural substrates
   ids: KEGG R01127; MetaCyc IMPCYCLOHYDROLASE-RXN; SABIO-RK 123; BRENDA BR19263
85. IMP + NAD+ + H2O = XMP + NADH + H+
   enzyme: IMP dehydrogenase (EC 1.1.1.205) [Homo sapiens IMPDH1, IMPDH2; Mus musculus Impdh1, Impdh2; Saccharomyces cerevisiae S288C IMD1, IMD2, IMD3, IMD4; Escherichia coli K-12 guaB; Arabidopsis thaliana IMPDH, At1g16350; Bacillus subtilis subsp. subtilis str. 168 guaB]
   note: natural substrates
   ids: KEGG R01130; MetaCyc IMP-DEHYDROG-RXN; SABIO-RK 128; BRENDA BR33666
86. IMP + NH3 + NADP+ = GMP + NADPH + H+
   enzyme: GMP reductase (EC 1.7.1.7) [Homo sapiens GMPR, GMPR2; Mus musculus Gmpr, Gmpr2; Escherichia coli K-12 guaC; Bacillus subtilis subsp. subtilis str. 168 guaC]
   note: natural substrates
   ids: KEGG R01134; MetaCyc GMP-REDUCT-RXN; SABIO-RK 226; BRENDA BR36982
87. IMP + diphosphate = hypoxanthine + 5-phospho-alpha-D-ribose 1-diphosphate
   enzyme: xanthine phosphoribosyltransferase (EC 2.4.2.22) [Escherichia coli K-12 gpt; Bacillus subtilis subsp. subtilis str. 168 xpt]; adenine phosphoribosyltransferase (EC 2.4.2.7) [Homo sapiens APRT; Mus musculus Aprt; Saccharomyces cerevisiae S288C APT1, APT2; Escherichia coli K-12 apt; Arabidopsis thaliana APT1, APT2, APT3, APT4, APT5; Bacillus subtilis subsp. subtilis str. 168 apt]; hypoxanthine phosphoribosyltransferase (EC 2.4.2.8) [Homo sapiens HPRT1; Mus musculus Hprt1; Saccharomyces cerevisiae S288C HPT1; Escherichia coli K-12 hpt; Bacillus subtilis subsp. subtilis str. 168 hprT]
   note: natural substrates
   ids: KEGG R01132; MetaCyc HYPOXANPRIBOSYLTRAN-RXN; SABIO-RK 81; BRENDA BR47537
88. IMP + H2O = inosine + phosphate
   enzyme:  (EC 3.1.3); alkaline phosphatase (EC 3.1.3.1) [Homo sapiens ALPP, ALPI, ALPG, ALPL; Mus musculus Iap, Alpg, Alpl; Saccharomyces cerevisiae S288C PHO8; Escherichia coli K-12 phoA; Bacillus subtilis subsp. subtilis str. 168 phoB, phoA, phoD]; acid phosphatase (EC 3.1.3.2) [Homo sapiens ACP7, ACP5, ACP1, ACP2, ACP3; Mus musculus Acp7, Acp5, Acp1, Acp2, Acp3; Saccharomyces cerevisiae S288C PHO3, PHO5, PHO11, PHO12, DIA3, LTP1; Escherichia coli K-12 aphA; Arabidopsis thaliana PAP10, PAP11, PAP12, PAP13, PAP15, PAP17, PAP18, PAP19, PAP20, PAP21, PAP22, PAP23]; 5'-nucleotidase (EC 3.1.3.5) [Homo sapiens NT5C1A, NT5C1B, NT5C3A, NT5C3B, NT5C2, NT5E, ACP3; Mus musculus Nt5c1a, Nt5c1b, Nt5c3a, Nt5c3b, Nt5c2, Nt5e, Acp3; Saccharomyces cerevisiae S288C SMN1; Escherichia coli K-12 nagD, surE, ushA, yjjG, yrfG; Bacillus subtilis subsp. subtilis str. 168 yfkN, suhB, yutF]; IMP-specific 5'-nucleotidase (EC 3.1.3.99) [Homo sapiens NT5C1A, NT5C2, NT5E; Mus musculus Nt5c1a, Nt5c2, Nt5e; Saccharomyces cerevisiae S288C ISN1]
   note: natural substrates
   ids: KEGG R01126; MetaCyc RXN-7607; SABIO-RK 124; BRENDA BR51619
89. dITP + H2O = dIMP + diphosphate
   enzyme: XTP/dITP diphosphatase (EC 3.6.1.66) [Homo sapiens ITPA; Mus musculus Itpa; Saccharomyces cerevisiae S288C HAM1; Escherichia coli K-12 rdgB; Arabidopsis thaliana At4g13720; Bacillus subtilis subsp. subtilis str. 168 ysnA]; nucleotide diphosphatase (EC 3.6.1.9) [Homo sapiens ASMTL, ENPP1, ENPP3, NUDT15; Mus musculus Enpp1, Enpp3, Nudt15; Saccharomyces cerevisiae S288C NPP1, NPP2, YOR111W; Escherichia coli K-12 yhdE, nudI; Bacillus subtilis subsp. subtilis str. 168 maf]
   note: natural substrates
   ids: KEGG R03531; MetaCyc RXN0-1602; SABIO-RK 9408; BRENDA BR50709
90. ATP + 2-(formamido)-N1-(5-phospho-D-ribosyl)acetamidine = ADP + phosphate + 5-amino-1-(5-phospho-D-ribosyl)imidazole
   enzyme: phosphoribosylformylglycinamidine cyclo-ligase (EC 6.3.3.1) [Homo sapiens GART; Mus musculus Gart; Saccharomyces cerevisiae S288C ADE57; Escherichia coli K-12 purM; Arabidopsis thaliana PUR5; Bacillus subtilis subsp. subtilis str. 168 purM]
   note: natural substrates
   ids: KEGG R04208; MetaCyc AIRS-RXN; BRENDA BR126
91. 5-hydroxyisourate + H2O = 5-hydroxy-2-oxo-4-ureido-2,5-dihydro-1H-imidazole-5-carboxylate
   enzyme: hydroxyisourate hydrolase (EC 3.5.2.17) [Mus musculus Urah; Escherichia coli K-12 hiuH; Arabidopsis thaliana TTL; Bacillus subtilis subsp. subtilis str. 168 pucM]
   note: natural substrates
   ids: KEGG R06601; SABIO-RK 6176; BRENDA BR48000
92. 5-amino-1-(5-phospho-D-ribosyl)imidazole-4-carboxylate = 5-amino-1-(5-phospho-D-ribosyl)imidazole + CO2
   enzyme: phosphoribosylaminoimidazole carboxylase (EC 4.1.1.21) [Homo sapiens PAICS; Mus musculus Paics; Saccharomyces cerevisiae S288C ADE2]; 5-(carboxyamino)imidazole ribonucleotide mutase (EC 5.4.99.18) [Escherichia coli K-12 purE; Bacillus subtilis subsp. subtilis str. 168 purE]
   note: natural substrates
   ids: KEGG R04209; MetaCyc AIRCARBOXY-RXN; SABIO-RK 119; BRENDA BR282
93. urea + H2O = CO2 + 2 NH3
   enzyme: urease (EC 3.5.1.5) [Arabidopsis thaliana URE; Bacillus subtilis subsp. subtilis str. 168 ureC, ureB, ureA]
   note: natural substrates
   ids: KEGG R00131; MetaCyc UREASE-RXN; SABIO-RK 289; BRENDA BR22694
94. adenine + H2O = hypoxanthine + NH3
   enzyme: adenine deaminase (EC 3.5.4.2) [Saccharomyces cerevisiae S288C AAH1; Escherichia coli K-12 ade; Bacillus subtilis subsp. subtilis str. 168 adeC, yerA]
   note: natural substrates
   ids: KEGG R01244; MetaCyc ADENINE-DEAMINASE-RXN; SABIO-RK 131; BRENDA BR19264
95. inosine + H2O = D-ribose + hypoxanthine
   enzyme: purine nucleosidase (EC 3.2.2.1) [Arabidopsis thaliana NSH3]; inosine nucleosidase (EC 3.2.2.2) [Arabidopsis thaliana NSH3, URH1, URH2]; adenosine nucleosidase (EC 3.2.2.7) [Arabidopsis thaliana NSH3, URH1]; ribosylpyrimidine nucleosidase (EC 3.2.2.8) [Escherichia coli K-12 rihB]
   note: natural substrates
   ids: KEGG R01770; MetaCyc INOSINE-NUCLEOSIDASE-RXN; BRENDA BR16042
96. ATP + inosine = ADP + IMP
   enzyme: adenosine kinase (EC 2.7.1.20) [Homo sapiens ADK; Mus musculus Adk; Saccharomyces cerevisiae S288C ADO1; Arabidopsis thaliana ADK1, ADK2]; inosine kinase (EC 2.7.1.73) [Escherichia coli K-12 gsk]; 2'-deoxyadenosine kinase (EC 2.7.1.76) [Homo sapiens DCK, DGUOK; Mus musculus Dck, Dguok; Bacillus subtilis subsp. subtilis str. 168 dck]; broad specificity nucleoside kinase (EC 2.7.1.B20); deoxynucleoside kinase (EC 2.7.1.145)
   note: natural substrates
   ids: KEGG R01131; MetaCyc INOSINEKIN-RXN; BRENDA BR47800
97. inosine + phosphate = hypoxanthine + alpha-D-ribose 1-phosphate
   enzyme: purine-nucleoside phosphorylase (EC 2.4.2.1) [Homo sapiens LACC1, PNP; Mus musculus Lacc1, Pnp; Saccharomyces cerevisiae S288C PNP1; Escherichia coli K-12 deoD, pgeF, ppnP, xapA; Bacillus subtilis subsp. subtilis str. 168 deoD, pgeF, punA]; guanosine phosphorylase (EC 2.4.2.15); S-methyl-5'-thioadenosine phosphorylase (EC 2.4.2.28) [Homo sapiens LACC1, MTAP; Mus musculus Lacc1, Mtap; Saccharomyces cerevisiae S288C MEU1; Escherichia coli K-12 pgeF]; uridine phosphorylase (EC 2.4.2.3) [Homo sapiens UPP1, UPP2; Mus musculus Upp1, Upp2; Escherichia coli K-12 udp]; S-methyl-5'-thioinosine phosphorylase (EC 2.4.2.44)
   note: natural substrates
   ids: KEGG R01863; MetaCyc INOPHOSPHOR-RXN; SABIO-RK 125; BRENDA BS323149
98. guanine + H2O = xanthine + NH3
   enzyme: guanine deaminase (EC 3.5.4.3) [Homo sapiens GDA; Mus musculus Gda; Saccharomyces cerevisiae S288C GUD1; Escherichia coli K-12 guaD; Bacillus subtilis subsp. subtilis str. 168 guaD]
   note: natural substrates
   ids: KEGG R01676; MetaCyc GUANINE-DEAMINASE-RXN; SABIO-RK 127; BRENDA BR22740
99. hypoxanthine + alpha-D-deoxyribose 1-phosphate = deoxyinosine + phosphate
   enzyme: purine-nucleoside phosphorylase (EC 2.4.2.1) [Homo sapiens LACC1, PNP; Mus musculus Lacc1, Pnp; Saccharomyces cerevisiae S288C PNP1; Escherichia coli K-12 deoD, pgeF, ppnP, xapA; Bacillus subtilis subsp. subtilis str. 168 deoD, pgeF, punA]; thymidine phosphorylase (EC 2.4.2.4) [Homo sapiens TYMP; Mus musculus Tymp; Escherichia coli K-12 deoA]
   note: natural substrates
   ids: KEGG R02748; MetaCyc DEOXYINOPHOSPHOR-RXN; SABIO-RK 348; BRENDA BS323151
100. IDP + H2O = IMP + phosphate
   enzyme: apyrase (EC 3.6.1.5) [Homo sapiens ENTPD1, ENTPD2, ENTPD3, ENTPD8; Mus musculus Entpd1, Entpd2, Entpd3, Entpd8; Saccharomyces cerevisiae S288C YND1; Arabidopsis thaliana APY1, APY2, APY3, APY4, APY5, APY6, APY7]; nucleoside diphosphate phosphatase (EC 3.6.1.6) [Homo sapiens CANT1, ENTPD4, ENTPD5, ENTPD6; Mus musculus Cant1, Entpd4, Entpd5, Entpd6; Bacillus subtilis subsp. subtilis str. 168 ygaC]; inosine diphosphate phosphatase (EC 3.6.1.64) [Homo sapiens NUDT16; Mus musculus Nudt16]
   note: natural substrates
   ids: KEGG R00961; MetaCyc RXN-14003; BRENDA BR50469